Candidate Homo sapiens genes, from OCR of the figure and alias matching: CUX1, TYRO3, ABCD1, PDSS1

Caption: DGR homing occurs via a unique, “copy and replace” pathway that substitutes parental VR sequences with diversified cDNA copies of TR transcripts. cDNA integration at the 3′ end of VR is proposed to occur via a TPRT mechanism, while integration at the 5′ end of VR requires short stretches of TR/VR sequence homology and occurs through template-switching and/or strand displacement. Adenine mutagenesis most likely occurs during minus-strand cDNA synthesis by the DGR-encoded RT. The resulting mismatches in VR DNA strands could be resolved via DNA replication. Pink arrows and bars, cDNAs and cDNA-derived sequences. “N”, any of the four deoxyribonucleotides. Dashed lines, TR flanking sequences. See the text for details.
Paper: Diversity-Generating Retroelement Homing Regenerates Target Sequences for Repeated Rounds of Codon Rewriting and Protein Diversification. Huatao Guo, et al. Mol Cell. ;31(6):813-823. PMC2703419, Figure 7
Pathway figure: Diversity-Generating Retroelement Homing Regenerates Target Sequences for Repeated Rounds of Codon Rewriting and Protein Diversification
